hsa-let-7i-3p
Homo sapiens, DIANA-TarBase

Experimentally supported targets (10):
- CDC42BPA (CDC42 binding protein kinase alpha)
- CERT1 (ceramide transporter 1)
- FAAP20 (FA core complex associated protein 20)
- HLA-DRA (major histocompatibility complex, class II, DR alpha)
- KCNH3 (potassium voltage-gated channel subfamily H member 3)
- PAQR3 (progestin and adipoQ receptor family member 3)
- PCSK1N (proprotein convertase subtilisin/kexin type 1 inhibitor)
- RASGEF1B (RasGEF domain family member 1B)
- TFRC (transferrin receptor)
- U2AF2 (U2 small nuclear RNA auxiliary factor 2)
